Curated chemical-gene interactions, Comparative Toxicogenomics Database
Organism: Homo sapiens

The compound results in decreased activity of protein:
- CASP2 (PMID 30713602)

Interactions in context:
- the compound inhibits the reaction [Docetaxel affects the folding of and results in increased activity of BAK1 protein] (PMID 17308071)
- the compound inhibits the reaction [Doxorubicin results in increased activity of BAK1 protein] (PMID 15917298)
- the compound inhibits the reaction [Docetaxel affects the folding of and results in increased activity of BAX protein] (PMID 17308071)
- the compound inhibits the reaction [Docetaxel affects the localization of BAX protein] (PMID 17308071)
- the compound inhibits the reaction [Silybin results in increased cleavage of BID protein] (PMID 16777994)
- the compound inhibits the reaction [Bortezomib results in increased cleavage of and results in increased activity of CASP2 protein] (PMID 18723477)
- the compound inhibits the reaction [Doxorubicin promotes the reaction [CASP2 protein results in increased cleavage of PRKCD protein]] (PMID 15917298)
- the compound inhibits the reaction [Doxorubicin results in increased activity of CASP2 protein] (PMID 15917298)
- the compound inhibits the reaction [Silybin results in increased cleavage of and results in increased activity of CASP2 protein] (PMID 16777994)
- [the compound results in decreased activity of CASP2 protein] which results in decreased susceptibility to methyl antcinate A (PMID 20557081)
- the compound inhibits the reaction [5-methylselenylmethyl-2'-deoxyuridine results in increased activity of CASP3 protein] (PMID 22002103)
- the compound inhibits the reaction [5-phenylselenylmethyl-2'-deoxyuridine results in increased activity of CASP3 protein] (PMID 22002103)
- the compound inhibits the reaction [Docetaxel results in increased cleavage of and results in increased activity of CASP3 protein] (PMID 17308071)
- the compound inhibits the reaction [flubendazole results in increased cleavage of CASP3 protein] (PMID 32652169)
- the compound inhibits the reaction [Silybin results in increased cleavage of and results in increased activity of CASP3 protein] (PMID 16777994)
- the compound inhibits the reaction [Silybin results in increased cleavage of and results in increased activity of CASP8 protein] (PMID 16777994)
- the compound inhibits the reaction [Bortezomib results in increased cleavage of and results in increased activity of CASP9 protein] (PMID 18723477)
- the compound inhibits the reaction [Docetaxel results in increased cleavage of and results in increased activity of CASP9 protein] (PMID 17308071)
- the compound inhibits the reaction [Silybin results in increased cleavage of and results in increased activity of CASP9 protein] (PMID 16777994)
- the compound inhibits the reaction [Silybin results in increased cleavage of CDKN1A protein] (PMID 16777994)
- the compound inhibits the reaction [Doxorubicin results in increased phosphorylation of MAPK8 protein] (PMID 15917298)
- the compound inhibits the reaction [Docetaxel results in increased cleavage of PARP1 protein] (PMID 17308071)
- the compound inhibits the reaction [Flavanones results in increased cleavage of PARP1 protein] (PMID 21616090)
- the compound inhibits the reaction [Ouabain results in increased cleavage of ROCK2 protein] (PMID 20661774)

Effects on cell and tissue processes:
- the compound inhibits the reaction [5-methylselenylmethyl-2'-deoxyuridine results in increased apoptotic process], in HL-60 Cells (PMID 22002103)
- the compound inhibits the reaction [5-phenylselenylmethyl-2'-deoxyuridine results in increased apoptotic process], in HL-60 Cells (PMID 22002103)
- the compound inhibits the reaction [Bortezomib results in increased apoptotic process], in Plasma Cells, Cell Line, Tumor (PMID 18723477)
- the compound inhibits the reaction [Docetaxel results in increased apoptotic process], in Skin, Cell Line, Tumor (PMID 17308071)
- the compound inhibits the reaction [Etoposide results in increased apoptotic process], in Jurkat Cells (PMID 18034189)
- the compound inhibits the reaction [Cannabidiol results in increased positive regulation of apoptotic process], in Neural Stem Cells, Cell Line, Tumor (PMID 30713602)
- the compound inhibits the reaction [Bortezomib results in decreased regulation of mitochondrial membrane potential], in Pancreas, Cell Line, Tumor (PMID 16446371)
- the compound inhibits the reaction [Bortezomib results in decreased regulation of mitochondrial membrane potential], in Plasma Cells, Cell Line, Tumor (PMID 18723477)
- the compound inhibits the reaction [Docetaxel affects regulation of mitochondrial membrane potential], in Skin, Cell Line, Tumor (PMID 17308071)

Compound: benzoylcarbonyl-valyl-aspartyl-valyl-alanyl-aspartyl-fluoromethyl ketone (MeSH C427308)
